3-vinyl bacteriochlorophyllide hydratase
KEGG ortholog K13603
Symbol: bchV
EC: 4.2.1.169

[Reactions catalysed]
8-Ethyl-12-methyl-3-vinylbacteriochlorophyllide d + H2O <=> 8-Ethyl-12-methylbacteriochlorophyllide d (R11510)
8,12-Diethyl-3-vinylbacteriochlorophyllide d + H2O <=> 8,12-Diethylbacteriochlorophyllide d (R11511)
12-Ethyl-8-propyl-3-vinylbacteriochlorophyllide d + H2O <=> 12-Ethyl-8-propylbacteriochlorophyllide d (R11512)
12-Ethyl-8-isobutyl-3-vinylbacteriochlorophyllide d + H2O <=> 12-Ethyl-8-isobutylbacteriochlorophyllide d (R11513)
3-Vinylbacteriochlorophyllide d + S-Adenosyl-L-methionine + H2O <=> Bacteriochlorophyllide d + S-Adenosyl-L-homocysteine (R09062)

[Pathways]
Porphyrin metabolism (map00860)
Biosynthesis of secondary metabolites (map01110)

[Functional classification]
Enzymes > 4. Lyases > 4.2  Carbon-oxygen lyases > 4.2.1  Hydro-lyases > 4.2.1.169  3-vinyl bacteriochlorophyllide d 31-hydratase

[References]
Frigaard NU et al. Chlorobium tepidum: insights into the structure, physiology, and metabolism of a green sulfur bacterium derived from the complete genome sequence. Photosynth Res 78:93-117 (2003) doi:10.1023/B:PRES.0000004310.96189.b4
Chew AG and Bryant DA. Chlorophyll biosynthesis in bacteria: the origins of structural and functional diversity. Annu Rev Microbiol 61:113-29 (2007) doi:10.1146/annurev.micro.61.080706.093242
